Organism: Shigella sonnei (strain Ss046)

Sub-pathway: AMP from ADP
Step 1 of 1: Adenylate kinase, gene adk (SSON_0461), UniProt Q3Z4S5, EC 2.7.4.3
  AMP + ATP = 2 ADP [RHEA:12973]
  Location: Cytoplasm
  Evidence for the pathway: by sequence model

Sub-pathway: AMP from adenine
Step 1 of 1: Adenine phosphoribosyltransferase, gene apt (SSON_0456), UniProt Q3Z4T0, EC 2.4.2.7
  AMP + diphosphate = 5-phospho-alpha-D-ribose 1-diphosphate + adenine [RHEA:16609]
  Location: Cytoplasm
  Evidence for the pathway: by sequence model

Pathway: AMP biosynthesis via salvage pathway (purine metabolism) in Shigella sonnei (strain Ss046).
